# C1c-C4a:C5a-*:C6a+O1a-C6a+O4a
KEGG reaction class RC00309 (atom-type changes at the reaction centre, the different atoms and the matched atoms)

Substrate-product pairs:
Glyoxylate / 2-Hydroxy-3-oxoadipate

Reactions:
2-Hydroxy-3-oxoadipate + CO2 <=> 2-Oxoglutarate + Glyoxylate (R00474)
